Flap endonuclease GEN homolog 1 (gene GEN1, UniProt Q17RS7, HMDBP08728, locus 2p24.2)

Organism: Homo sapiens
EC: 3.1.-.-
Location: Nucleus
General function: Involved in DNA binding
Specific function: Endonuclease which cleaves flap structures at the junction between single-stranded DNA and double-stranded DNA. Specific for 5'-overhanging flap structures in which the 5'- upstream of the flap is completely double-stranded. Prefers the blocked-flap structures similar to those occurring at replication forks, in which the 5' single-strand overhang of the flap is double-stranded
Domains: XPG_I (PF00867), XPG_N (PF00752)

Associated metabolites:
Magnesium

Gene Ontology:
Function: hydrolase activity, acting on ester bonds; binding; catalytic activity; hydrolase activity; nuclease activity; nucleic acid binding; dna binding
Process: metabolic process; macromolecule metabolic process; cellular macromolecule metabolic process; dna repair; dna metabolic process

References:
PMID 14702039, PMID 15815621, PMID 15489334, PMID 16959974